Occurrence, Epileptic seizure
Key event 613, AOP-Wiki

Level of organisation: Individual
Component: process seizures (NBO:0000025), action occurrence
Upstream events: Occurrence, A paroxysmal depolarizing shift
Taxa (evidence): human (high), rat (high), mouse (high), honeybee (high), eisenia fetida (high)
Life stages: Adult (high)
Sex: Unspecific (high)

Part of:
- Binding to the picrotoxin site of ionotropic GABA receptors leading to epileptic seizures in adult brain (AOP 10, as adverse outcome)

How it works:
Blockage of the GABA-gated chloride channel reduces neuronal inhibition and induces focal seizure. This may further lead to generalized seizure, convulsions and death (Bloomquist 2003; De Deyn et al. 1990; Werner and Covenas 2011). For instance, exposure to fipronil produces hyperexcitation at low doses and convulsion or tonic-clonic seizure and seizure-related death at high doses (Gunasekara et al. 2007; Tingle et al. 2003; Jackson et al. 2009).
As described in Bromfield et al. (2006), seizure propagation, the process by which a partial seizure spreads within the brain, occurs when there is sufficient activation to recruit surrounding neurons. This leads to a loss of surround inhibition and spread of seizure activity into contiguous areas via local cortical connections, and to more distant areas via long association pathways such as the corpus callosum. The propagation of bursting activity is normally prevented by intact hyperpolarization and a region of surrounding inhibition created by inhibitory neurons. With sufficient activation there is a recruitment of surrounding neurons via a number of mechanisms. Of equal interest, but less well understood, is the process by which seizures typically end, usually after seconds or minutes, and what underlies the failure of this spontaneous seizure termination in the life-threatening condition known as status epilepticus (Bromfield et al. 2006).

How it is measured or detected:
Electrophysiological measurements and physical (visual) observation (for mortality) are the methods often used to detect epileptic seizure-related effects (Ulate-Campos et al. 2016). One may also visit http://www.mayoclinic.org/diseases-conditions/epilepsy/diagnosis-treatment/diagnosis/dxc-20117234 for more information on how medical doctors diagnose epilepsy in patients.
Recently, a new technique called micro-electrode array (MEA) recording has been developed and tested both in vitro (Novellino et al. 2011) and ex vivo (Dossi et al. 2014). MEAs, which are microfabricated devices embedding an array of spatially arranged microelectrodes, provide a unique opportunity to simultaneously stimulate and record field potentials, as well as action potentials of multiple neurons from different areas of the tissue (Dossi et al. 2014). Thus, MEAs recordings constitute an excellent tool for studying the spatio-temporal patterns of spontaneous interictal and evoked seizure-like events, the mechanisms underlying seizure onset and propagation, and electrophysiological activity of the neurons in response to chemical exposures (Novellino et al. 2011; Dossi et al. 2014).

Taxonomic applicability:
Substance-induced epileptic seizures have been documented in a wide range of species including invertebrates and vertebrates (see Tingle et al. (2003) and Gunasekara et al. (2007) for reviews on the list of aquatic and terrestrial species affected by fipronil). For instance, fipronil can induce seizures in fruit flies (Stilwell et al. 2006) and house flies (Gao et al. 2007).

References:
Bloomquist JR. 2003. Chloride channels as tools for developing selective insecticides. Arch. Insect Biochem. Physiol 54(4), 145-156.
Bromfield EB, Cavazos JE, Sirven JI, editors. 2006. An Introduction to Epilepsy [Internet]. West Hartford (CT): American Epilepsy Society. Chapter 1 Basic Mechanisms Underlying Seizures and Epilepsy. Available from: http://www.ncbi.nlm.nih.gov/books/NBK2510/
De Deyn PP, Marescau B, Macdonald RL. 1990. Epilepsy and the GABA-hypothesis a brief review and some examples. Acta Neurol. Belg. 90(2), 65-81.
Dossi E, Blauwblomme T, Nabbout R, Huberfeld G, Rouach N. 2014. Multi-electrode array recordings of human epileptic postoperative cortical tissue.J Vis Exp. (92):e51870.
Gao JR, Kozaki T, Leichter CA, Rinkevich FD, Shono T, Scott JG. 2007. The A302S mutation in Rdl that confers resistance to cyclodienes and limited crossresistance to fipronil is undetectable in field populations of house flies from the USA. Pestic. Biochem. Physiol. 88, 66−70.
Gunasekara AS, Truong T, Goh KS, Spurlock F, Tjeerdema RS. 2007. Environmental fate and toxicology of fipronil. J. Pestic. Sci. 32(3), 189-199.
Jackson D, Cornell CB, Luukinen B, Buhl K, Stone D. 2009. Fipronil Technical Fact Sheet. National Pesticide Information Center, Oregon State University Extension Services,
Novellino A, Scelfo B, Palosaari T, Price A, Sobanski T, Shafer TJ, Johnstone AF, Gross GW, Gramowski A, Schroeder O, Jügelt K, Chiappalone M, Benfenati F, Martinoia S, Tedesco MT, Defranchi E, D'Angelo P, Whelan M. 2011. Development of micro-electrode array based tests for neurotoxicity: assessment of interlaboratory reproducibility with neuroactive chemicals.Front Neuroeng. 4:4.
Stilwell GE, Saraswati S, J. Troy Littleton JT, Chouinard SW. 2006. Development of a Drosophila seizure model for in vivo high-throughput drug screening. European J Neurosci. 24, 2211-2222.
Tingle CC, Rother JA, Dewhurst CF, Lauer S, King WJ. 2003. Fipronil: environmental fate, ecotoxicology, and human health concerns. Rev. Environ. Contam Toxicol. 176, 1-66.
Ulate-Campos A, Coughlin F, Gaínza-Lein M, Fernández IS, Pearl PL, Loddenkemper T. 2016. Automated seizure detection systems and their effectiveness for each type of seizure. Seizure. 40:88-101.
Werner FM, Covenas R. 2011. Classical neurotransmitters and neuropeptides involved in generalized epilepsy: a focus on antiepileptic drugs. Curr. Med. Chem. 18(32), 4933-4948.